insecticidal crystal protein, Bacillus Thuringiensis
Homo sapiens, Comparative Toxicogenomics Database, MeSH C030956

Interactions in context:
- BTR175 protein results in increased susceptibility to insecticidal crystal protein, Bacillus Thuringiensis (PMID 12403648)
- insecticidal crystal protein, Bacillus Thuringiensis inhibits the reaction [Herbicides results in increased activity of CASP3 protein] (PMID 22337346)
- insecticidal crystal protein, Bacillus Thuringiensis inhibits the reaction [Herbicides results in increased activity of CASP7 protein] (PMID 22337346)

Effects on cell and tissue processes:
- [Air Pollutants, Occupational results in increased host-mediated regulation of intestinal microbiota composition] which results in increased abundance of insecticidal crystal protein, Bacillus Thuringiensis, in Feces (PMID 12324337)
- insecticidal crystal protein, Bacillus Thuringiensis results in increased negative regulation of cell population proliferation, in Lung, Cell Line, Tumor (PMID 29547530)
- insecticidal crystal protein, Bacillus Thuringiensis results in increased positive regulation of cell death, in HEK293 Cells (PMID 12403648, 22337346)
